Organism: Arabidopsis thaliana
Source: AraCyc PMN 17

Reaction steps:
1. chlorophyll a + H2O => H+ + chlorophyllide a + phytol (EC 3.1.1.14)
   enzyme: chlorophyllase, encoded by CLH1 (AT1G19670); evidence: PMID 10611389, 11950974. Note: The Arabidopsis thaliana CLH1 gene was expressed in E. coli and shown to encode a protein with chlorophyllase activity. This enzyme catalyzes the hydrolysis of the ester bond of both chlorophyll a and b (with a preference for chlorophyll a), producing chlorophyllide a and b, respectively, and phytol [PMID 11950974]. The hydrolytic esterase activity of the enzyme appears to be very specific to chlorophylls. Although chlorophyllases have been shown in several species to be glycosylated in vivo, and their activity enhanced by divalent cations and some detergents, the Arabidopsis recombinant protein produced in E. coli was functional and required no lipids or detergents for activity [PMID 11950974]. Additionally, it was shown that the protein was equally efficient at pH 6.0 and 7.5; and stable at 4 ºC but less stable at 37 ºC. Its activity was greatly reduced in the presence of 0.2% to 1.0% (v/v) Triton X-100 or in acetone above 40% (v/v) [PMID 11950974]. Unlike its homologue CLH2, expression of CLH1 is upregulated by jasmonate [PMID 10611389].
   enzyme: chlorophyllase, encoded by CLH2 (AT5G43860); evidence: PMID 11950974, 10611389. Note: The Arabidopsis thaliana CLH2 gene was expressed in E. coli and shown to encode a protein with chlorophyllase activity. This enzyme catalyzes the hydrolysis of the ester bond of both chlorophyll a, producing chlorophyllide a and phytol [PMID 10611389]. Unlike its homologue CLH1, expression of CLH2 is not regulated by jasmonate [PMID 10611389].
2. chlorophyllide a + 2 H+ => pheophorbide a + Mg2+ (EC 4.99.1.10)
   enzyme: magnesium dechelatase, encoded by AT4G11911, AT4G22920, AT4G11910, AT1G44000
3. pheophorbide a + dioxygen + 2 reduced ferredoxin [iron-sulfur] cluster + 2 H+ => epoxypheophorbide a + H2O + 2 oxidized ferredoxin [iron-sulfur] cluster
   no enzyme is linked to this step in the database
4. epoxypheophorbide a + H2O => red chlorophyll catabolite (spontaneous)
5. red chlorophyll catabolite + 2 reduced ferredoxin [iron-sulfur] cluster + 2 H+ => primary fluorescent chlorophyll catabolite + 2 oxidized ferredoxin [iron-sulfur] cluster (EC 1.3.7.12)
   enzyme: red chlorophyll catabolite reductase, encoded by RCCR (AT4G37000); evidence: PMID 10743659, 12223835. Note: The Arabidopsis thaliana RCCR gene was expressed in E. coli and shown to encode a protein with red chlorophyll catabolite (RCC) reductase activity. This enzyme catalyzes the reduction of the C20/21 double bond of RCC [PMID 10743659] to form a primary fluorescent catabolite (pFCC). This step depends on the presence of reduced ferredoxin (Fd) which is generated either by NADPH through the pentose phosphate cycle or by the action of photosystem I [PMID 12223835]. The enzyme was shown to catalyze the formation of two stereoisomeric forms of pFCC: pFCC-1 and pFCC-2 (as well as another unidentified third catabolite) [PMID 10743659]. Interestingly, whilst the native enzyme would catabolize the formation of both stereoisomers, the E. coli recombinant protein would predominantly produce pFCC-1. It has been postulated that RCCR stereospecificity might be defined through its interaction with pheophorbide a oxygenase [PMID 12223836, 10743659].
6. pheophorbide a + H2O + H+ => pyropheophorbide a + methanol + CO2 (EC 3.1.1.82)
   no enzyme is linked to this step in the database
   follows step 2

Genes (13): CLH1, CLH2, AT4G11911, NYE1, AT4G11910, AT1G44000, ACD2, MES12, MES14, ACD1, ACD1-LIKE, TIC55-II, FdC1

This is the pathway chlorophyll a degradation I

Identifier: PWY-5098
Pathway class: Chlorophyll a Degradation
Linked pathways: phytol -> phytol salvage pathway
References: PMID 16448336, 17996203, 15012204

Summary:
Supporting evidence for this pathway in Arabidopsis thaliana col: This pathway is on the list of Accept-If-Predicted Pathways (AIPP) generated for the COMET project, which includes pathways that are present widely throughout the plant kingdom. The AIPP list contains pathways that are automatically accepted if they are predicted for any plant species database. However, AIPP pathways are not automatically imported into databases if they are not predicted by the Pathologic program. Summary from MetaCyc: General Background Chlorophyll degradation, corresponding to the loss of green color, is an integral part of leaf senescence and fruit ripening [PMID 16113212, 15012204, 10767575, 12675736, 16669755]. Chlorophyll degradation in land plants may follow one of two routes, likely depending on the physiogical context in which it occurs. This pathway, chlorophyll a degradation I may be cytosolic and may operate during fruit senescence and in response to pathogens and wounding [PMID 15598807, 18633118]. Meanwhile, chlorophyll a degradation II, begins in the chloroplast and may be the primary route for chlorophyll degradation in senescing leaves in Arabidopsis thaliana and other species, such as broccoli (Brassica oleracea) [PMID 19304936, 20727617]. Evidence for the existence of that alternative pathway was collected after it was observed that two Arabidopsis chlorophyllases (CLH1 and CLH2) are not required for chlorophyll breakdown during leaf senescence [PMID 17996203]. Both of these pathways appear to lead to the production of a colourless, blue-fluorescing intermediate (primary fluorescent chlorophyll catabolite or pFCC) via the formation of a red chlorophyll catabolite (RCC). The final steps of chlorophyll catabolism are species-specific and involve a diversity of modifications of pFCC before the catabolites are finally stored in the vacuole in the form of a nonfluorescent chlorophyll catabolite, or NCCs [PMID 15012204, 16448336]. NCCs share a common tetrapyrrolic skeleton with an oxygenolytically opened porphyrin macrocycle, with peripheral, species-specific modification at several side chains within different NCCs. The final conversion of modified FCCs to NCCs is a non-enzymatic reaction catalyzed by the acidic vacuolar pH. About This Pathway One of the first step in this route of chlorophyll degradation is dephytylation, or removal of the phytol moiety of the compound. A substantial portion of this phytol remains esterified with fatty acids and with acetic acid, whilst the rest is photooxidatively converted into various isoprenoid compounds. This step is catalyzed by chlorophyllases which have been described in several plants species (for review see [PMID 16448336]) and acts primarily on chlorophyll a. The second enzyme of the pathway, Mg dechelatase, remains elusive. This enzyme catalyzes the release of Mg2+ from chlorophyllide a in exchange from two protons to form pheophorbide a. Since the purification of the protein has been unsuccessful and has led to the detection of a low-molecular-weight compound rather than a protein, the removal of Mg2+ from chlorophyllide a has been postulated to be performed by a 'Mg-dechelating substance', or MCS. It is uncertain whether MCS represents an active cofactor of Mg-dechelatase. The structure of either Mg-dechelatase or MCS remains to be determined [PMID 16448336]. The next two steps are decisive in the loss of green colour. The ring-opening of, and production of the first identifiable colourless product pFCC from pheophorbide a requires two proteins from gerontoplasts membranes and stroma. Opening of the ring through oxygenolysis of pheophorbide a is catalyzed by the membrane-localized, nonheme iron-containing monooxygenase, pheophorbide a oxygenase (PaO) which yields red bilin RCC. This compound is channeled to RCCR which further reduces it to form pFCC. Both enzymes use reduced ferredoxin as immediate electron donor [PMID 15012204].
